YNCC0009C (SGD:S000006615)
Organism: Saccharomyces cerevisiae S288C
Type: Gene Ontology causal activity model

Annotated activities:
- YNCC0009C acts in mitochondrial translation [mutant phenotype: PMID 17560369]
- YNCC0009C acts in translational elongation [curator inference: PMID 9023104]
- YNCC0009C has triplet codon-amino acid adaptor activity [match to sequence model: PMID 9023104]
Other statements:
- YNCC0009C (located in cytosol) [direct assay: PMID 8915539]
- YNCC0009C (located in mitochondrion) [direct assay: PMID 8915539]